BTBD1: innate immunity interactions
Curated in InnateDB. Organism: Homo sapiens.

CUL3 interacts with BTBD1 (physical association). affinity chromatography technology, PMID 17543862; affinity chromatography technology, PMID 21145461; affinity chromatography technology, PMID 19295130; anti tag coimmunoprecipitation, epithelial cell, embryonic kidney cell line, PMID 21145461; affinity chromatography technology, PMID 19995937; affinity chromatography technology, PMID 25011449